MNXR156089: 3 hydroxyacyl CoA dehydratase 3 hydroxynonanoyl CoA

Reaction: 3 Hydroxynonanoyl CoA = Nona 2 enoyl CoA + H2O
Not balanced or not checked.
Compounds:
- 3 Hydroxynonanoyl CoA (MNXM1091809; biggM:3hnonacoa)
- Nona 2 enoyl CoA (MNXM1093436; biggM:nona2coa)
- H2O (WATER; mnx:WATER), H2O, charge 0, SMILES [H]O[H]

The same reaction in each source database:
- BiGG ECOAH15 (3 hydroxyacyl CoA dehydratase 3 hydroxynonanoyl CoA): 3 Hydroxynonanoyl CoA = H2O H2O + Nona 2 enoyl CoA
